Organism: Homo sapiens
Source: UniProt keyword, keyword

Members (2):
1. POLR2A, POLR2B

Category: RNA-directed RNA polymerase